Organism: Arabidopsis thaliana
EC: 5.4.99.7

## Function
Converts oxidosqualene to lanosterol.

## Reactions catalysed
(S)-2,3-Epoxysqualene => Lanosterol

Enzyme or complex: Lanosterol synthase (LAS1, UniProt Q1G1A4)